L-tryptophan biosynthesis in Acinetobacter calcoaceticus

Class: Amino-acid biosynthesis

Sub-pathway: L-tryptophan from chorismate
Step 1 of 5: Anthranilate synthase component 1, gene trpE, UniProt P23315, EC 4.1.3.27
  chorismate + L-glutamine = anthranilate + pyruvate + L-glutamate + H(+) [RHEA:21732]
  Cofactors: Mg(2+)
  Regulation: Feedback inhibited by tryptophan.
Step 3 of 5: N-(5'-phosphoribosyl)anthranilate isomerase, gene trpF, UniProt P16923, EC 5.3.1.24
  N-(5-phospho-beta-D-ribosyl)anthranilate = 1-(2-carboxyphenylamino)-1-deoxy-D-ribulose 5-phosphate [RHEA:21540]
Step 5 of 5: Tryptophan synthase beta chain, gene trpB, UniProt P16706, EC 4.2.1.20
  (1S,2R)-1-C-(indol-3-yl)glycerol 3-phosphate + L-serine = D-glyceraldehyde 3-phosphate + L-tryptophan + H2O [RHEA:10532]
  Cofactors: pyridoxal 5'-phosphate
  Function: The beta subunit is responsible for the synthesis of L-tryptophan from indole and L-serine.
